Participants:
- Cs(+) [caesium(1+)] (inside): CHEBI:49547; formula Cs, charge 1; SMILES [Cs+]
- Cs(+) [caesium(1+)] (outside): CHEBI:49547; formula Cs, charge 1; SMILES [Cs+]
Reaction SMILES (left to right): [Cs+]>>[Cs+]
Status: approved, transport across a membrane, chemically balanced.

Enzymes curated in Swiss-Prot (88 proteins, 13 organisms):
- Bos taurus (Bovine): TRPC1, Short transient receptor potential channel 1 (O18784; by similarity); KCNQ3, Potassium voltage-gated channel subfamily KQT member 3 (P58126; by similarity); TRPC4, Short transient receptor potential channel 4 (P79100; by similarity); CNGA1, Cyclic nucleotide-gated channel alpha-1 (Q00194; experimental; PMID:10352032, PMID:2481236); CNGA2, Cyclic nucleotide-gated channel alpha-2 (Q03041; by similarity); KCNK1, Potassium channel subfamily K member 1 (Q0P5A0; by similarity); CNGB1, Cyclic nucleotide-gated channel beta-1 (Q28181; experimental; PMID:10352032); CNGA3, Cyclic nucleotide-gated channel alpha-3 (Q29441; experimental; PMID:7512693, PMID:8170936); CLDN15, Claudin-15 (Q2KIY2; by similarity); CLDN10, Claudin-10 (Q5E9L0; by similarity); CLDN2, Claudin-2 (Q765P1; by similarity); CLDN16, Claudin-16 (Q9XT98; by similarity)
- Homo sapiens (Human): KCNK1, Potassium channel subfamily K member 1 (O00180; experimental; PMID:21653227); KCNQ3, Potassium voltage-gated channel subfamily KQT member 3 (O43525; experimental; PMID:28793216); KCNQ2, Potassium voltage-gated channel subfamily KQT member 2 (O43526; experimental; PMID:28793216); KCNK2, Potassium channel subfamily K member 2 (O95069; by similarity); CNGA1, Cyclic nucleotide-gated channel alpha-1 (P29973; by similarity); TRPC1, Short transient receptor potential channel 1 (P48995; experimental; PMID:39478185); CLDN15, Claudin-15 (P56746; experimental; PMID:31188544, PMID:35650657); CLDN2, Claudin-2 (P57739; experimental; PMID:20460438); KCNK10, Potassium channel subfamily K member 10 (P57789; experimental; PMID:26919430); CLDN10, Claudin-10 (P78369; experimental; PMID:19383724, PMID:35650657); CNGB1, Cyclic nucleotide-gated channel beta-1 (Q14028; by similarity); CNGA2, Cyclic nucleotide-gated channel alpha-2 (Q16280; by similarity); CNGA3, Cyclic nucleotide-gated channel alpha-3 (Q16281; experimental; PMID:12815043); TMEM63B, Mechanosensitive cation channel TMEM63B (Q5T3F8; by similarity); CALHM1, Calcium homeostasis modulator protein 1 (Q8IU99; experimental; PMID:23300080); CNGA4, Cyclic nucleotide-gated channel alpha-4 (Q8IV77; by similarity); CLDN19, Claudin-19 (Q8N6F1; by similarity); TMEM87A, Golgi-pH regulating cation channel (Q8NBN3; experimental; PMID:38992057); KCNK17, Potassium channel subfamily K member 17 (Q96T54; experimental; PMID:26919430); KCNK16, Potassium channel subfamily K member 16 (Q96T55; by similarity); CNGB3, Cyclic nucleotide-gated channel beta-3 (Q9NQW8; experimental; PMID:12815043); KCNK4, Potassium channel subfamily K member 4 (Q9NYG8; experimental; PMID:26919430); TRPC4, Short transient receptor potential channel 4 (Q9UBN4; experimental; PMID:39478185); CLDN16, Claudin-16 (Q9Y5I7; experimental; PMID:16234325)
- Mus musculus (Mouse): Calhm1, Calcium homeostasis modulator protein 1 (D3Z291; by similarity); Cngb1, Cyclic nucleotide-gated channel beta-1 (E1AZ71; by similarity); Kcnk16, Potassium channel, subfamily K, member 16 (G5E845; by similarity); Kcnk1, Potassium channel subfamily K member 1 (O08581; by similarity); Kcnk4, Potassium channel subfamily K member 4 (O88454; by similarity); Cldn2, Claudin-2 (O88552; experimental; PMID:19114638); Cnga1, Cyclic nucleotide-gated channel alpha-1 (P29974; by similarity); Kcnk2, Potassium channel subfamily K member 2 (P97438; by similarity); Tmem63b, Mechanosensitive cation channel TMEM63B (Q3TWI9; experimental; PMID:32375046); Cnga4, Cyclic nucleotide-gated channel alpha-4 (Q3UW12; by similarity); Trpc1, Short transient receptor potential channel 1 (Q61056; by similarity); Cnga2, Cyclic nucleotide-gated channel alpha-2 (Q62398; by similarity); Kcnk10, Potassium channel subfamily K member 10 (Q8BUW1; by similarity); Tmem87a, Golgi-pH regulating cation channel (Q8BXN9; by similarity); Kcnq3, Potassium voltage-gated channel subfamily KQT member 3 (Q8K3F6; by similarity); Cldn16, Claudin-16 (Q925N4; by similarity); Cldn19, Claudin-19 (Q9ET38; by similarity); Cnga3, Cyclic nucleotide-gated channel alpha-3 (Q9JJZ8; by similarity); Cngb3, Cyclic nucleotide-gated channel beta-3 (Q9JJZ9; by similarity); Trpc4, Short transient receptor potential channel 4 (Q9QUQ5; by similarity); Cldn15, Claudin-15 (Q9Z0S5; experimental; PMID:20727355); Cldn10, Claudin-10 (Q9Z0S6; experimental; PMID:19383724, PMID:20460438); Kcnq2, Potassium voltage-gated channel subfamily KQT member 2 (Q9Z351; by similarity)
- Octopus bimaculoides (California two-spotted octopus): OCBIM_22006518mg, Chemotactile receptor for terpenes 1 (A0A0L8FVQ9; experimental; PMID:37045920)
- Rattus norvegicus (Rat): Cngb1, Cyclic nucleotide-gated channel beta-1 (A0A8I5ZN27; by similarity); Cldn15, Claudin-15 (D3ZQJ0; by similarity); Kcnk4, Potassium channel subfamily K member 4 (G3V8V5; by similarity); Trpc4, Short transient receptor potential channel 4 (O35119; by similarity); Kcnq2, Potassium voltage-gated channel subfamily KQT member 2 (O88943; by similarity); Kcnq3, Potassium voltage-gated channel subfamily KQT member 3 (O88944; by similarity); Cnga2, Cyclic nucleotide-gated channel alpha-2 (Q00195; by similarity); Cldn19, Claudin-19 (Q5QT56; by similarity); Cnga1, Cyclic nucleotide-gated channel alpha-1 (Q62927; by similarity); Cnga4, Cyclic nucleotide-gated channel alpha-4 (Q64359; by similarity); Cldn16, Claudin-16 (Q91Y55; by similarity); Kcnk2, Potassium channel subfamily K member 2 (Q920B6; experimental; PMID:19571146, PMID:26919430); Cnga3, Cyclic nucleotide-gated channel alpha-3 (Q9ER33; experimental; PMID:11387380); Kcnk10, Potassium channel subfamily K member 10 (Q9JIS4; by similarity); Trpc1, Short transient receptor potential channel 1 (Q9QX01; by similarity); Kcnk1, Potassium channel subfamily K member 1 (Q9Z2T2; curator inference; PMID:19571146)
- Sepioloidea lineolata (Striped pyjama squid): CRB1, Chemotactile receptor for bitter tastants 1 (C0HMF8; experimental; PMID:37045917)
- Canis lupus familiaris (Dog) (Canis familiaris): CNGA1, Cyclic nucleotide-gated channel alpha-1 (Q28279; by similarity); CNGB3, Cyclic nucleotide-gated channel beta-3 (Q8MJD7; by similarity); CLDN2, Claudin-2 (Q95KM6; by similarity)
- Cavia porcellus (Guinea pig): KCNK1, Potassium channel subfamily K member 1 (Q8R454; by similarity)
- Gallus gallus (Chicken): TMEM63B, Mechanosensitive cation channel TMEM63B (A0A8V0ZB02; by similarity)
- Oryctolagus cuniculus (Rabbit): CNGA2, Cyclic nucleotide-gated channel alpha-2 (Q28718; by similarity); KCNK1, Potassium channel subfamily K member 1 (Q5UE96; by similarity)
- Oryzias latipes (Japanese rice fish) (Japanese killifish): CALHM1, Calcium homeostasis modulator 1 (H2MCM1; by similarity)
- Pongo abelii (Sumatran orangutan) (Pongo pygmaeus abelii): CLDN10, Claudin-10 (Q5R8E5; by similarity); KCNK1, Potassium channel subfamily K member 1 (Q5RD07; by similarity)
- Xenopus tropicalis (Western clawed frog) (Silurana tropicalis): tmem87a, Golgi-pH regulating cation channel (Q28EW0; by similarity)

Literature: PMID:7512693, PMID:11387380, PMID:12815043

These participants make up RHEA:78555: Cs(+)(in) = Cs(+)(out)
